MNXR206401: reaction in the MetaNetX namespace

Reaction: (9Z)-hexadecenoate (MNXM1107900) + H(+) (MNXM1) + PE(16:1(9Z)/0:0) (MNXM60809) = 1,2-di-(9Z-hexadecenoyl)-sn-glycero-3-phosphoethanolamine (MNXM739593) + H2O (WATER)
Mass and charge balanced.
Compounds:
- (9Z)-hexadecenoate (MNXM1107900; chebi:32372), C16H29O2, charge -1, SMILES CCCCCC/C=C\CCCCCCCC(=O)[O-]
- H(+) (MNXM1; mnx:PROTON), H, charge 1, SMILES [H+]
- PE(16:1(9Z)/0:0) (MNXM60809; chebi:145277), C21H42NO7P, charge 0, SMILES CCCCCC/C=C\CCCCCCCC(=O)OC[C@@H](O)COP(=O)(O)OCCN
- 1,2-di-(9Z-hexadecenoyl)-sn-glycero-3-phosphoethanolamine (MNXM739593; chebi:138145), C37H70NO8P, charge 0, SMILES CCCCCC/C=C\CCCCCCCC(=O)OC[C@H](COP(=O)([O-])OCC[NH3+])OC(=O)CCCCCCC/C=C\CCCCCC
- H2O (WATER; mnx:WATER), H2O, charge 0, SMILES [H]O[H]

The same reaction in each source database:
- VMH PLIPA2E161: Water + phosphatidylethanolamine (dihexadec-9enoyl, n-C16:1) => h + Hexadecenoate (n-C16:1) + 1-Acyl-sn-glycero-3-phosphoethanolamine (n-C16:1)
